hhipl1 (ZFIN:ZDB-GENE-090306-3)
Organism: Danio rerio
Type: Gene Ontology causal activity model

Other statements:
- hhipl1 (located in cytoplasm) [direct assay: PMID 25139857]